MNXR194822: (S)-hydroxynitrile lyase

Reaction: cyanide (MNXM1107738) + terephthalaldehyde (MNXM683467) = (2S)-Hydroxy-(4-formylphenyl)acetonitrile (MNXM1137220)
Not balanced or not checked.
Compounds:
- cyanide (MNXM1107738; chebi:17514), CN, charge -1, SMILES [C-]#N
- terephthalaldehyde (MNXM683467; metacycM:CPD-19226), C8H6O2, charge 0, SMILES O=CC1=CC=C(C=O)C=C1
- (2S)-Hydroxy-(4-formylphenyl)acetonitrile (MNXM1137220; sabiorkM:31474)
EC numbers: 4.1.2.47 ((S)-hydroxynitrile lyase)

The same reaction in each source database:
- SABIO-RK 15362: Cyanide + Terephthalaldehyde = (2S)-Hydroxy-(4-formylphenyl)acetonitrile
